Caption: Schematic representation of melanin synthesis in bacteria and fungi, indicating key chemical transformations common to microbial melanin forming processes. a DHN-pathway; b DOPA-pathway; c In the event of enzymatic imbalances, altered metabolic pathway can occur, leading to different types of melanins, for example pyomelanin
Paper: Microbial production of melanin and its various applications. Anh N. Tran-Ly, et al. World J Microbiol Biotechnol. 2020;36(11):170. PMC7548279, F2
Pathway figure: Melanin synthesis in bacteria and fungi, indicating key chemical transformations common to microbial melanin forming processes
